Organism: Burkholderia mallei (strain ATCC 23344)

Member: Lipoprotein signal peptidase, gene lspA (BMA2243), UniProt Q62HL3, EC 3.4.23.36
  Release of signal peptides from bacterial membrane prolipoproteins. Hydrolyzes -Xaa-Yaa-Zaa-|-(S,diacylglyceryl)Cys-, in which Xaa is hydrophobic (preferably Leu), and Yaa (Ala or Ser) and Zaa (Gly or Ala) have small, neutral side chains.
  Location: Cell inner membrane; Multi-pass membrane protein
  Evidence for the pathway: by sequence model

Pathway: lipoprotein biosynthesis (signal peptide cleavage) (protein modification) in Burkholderia mallei (strain ATCC 23344).
